QARS1 (Homo sapiens): relations recorded in PathBank
These relations were computed from reaction records, so a cited paper may support only one of the underlying steps.

QARS1 catalyses a step that follows the step catalysed by ASNS [PMID 2564390, 8188258]; ATP5F1A; ATP5F1B; ATP5F1C; ATP5F1D; ATP5F1E; ATP5MC2; ATP5PB; MT-ATP6; SLC1A5 [PMID 8078941, 8702519, 10698697]; SLC27A5.
QARS1 catalyses a step that precedes the step catalysed by ADSL; AK1; AMPD1 [PMID 1429593, 8052601, 8078941, 8188258, 8449960, 9278442 and 5 more]; APRT; ASNS; DARS1; ENPP1; EPRS1; NARS1; PRPS1L1; SEPHS2.